Caption: A Scheme summarizing events of mango fruit response to storage at sub-optimal temperature. Upon storage at sub-optimal temperature, fruit sense the chilling stress and initiate cold stress signal transduction pathway. A cascade of signaling molecules (Ca2+, ROS) act as secondary messengers and activates several kinases (CDPK, MAPK), which activates transcription factors (WRKY) and further activate stress response. Ultimately, a wide range of stress responses were activated, such as phenylpropanoid pathway that produces phenols, which is transported from the resin-duct to the lenticel, and cell death that accumulate in the same lenticel lumen and is tightly correlated to the later increase in decay. Chilling stress response also activates sugar metabolism for osmolytes synthesis and phospholipid metabolism that leads to synthesis of PA, which is known to activate CDPK and MAPK signaling and stress response.
Paper: Transcriptome Dynamics in Mango Fruit Peel Reveals Mechanisms of Chilling Stress. Velu Sivankalyani, et al. Front Plant Sci. 2016;7:1579. PMC5072284, F10
Pathway figure: A Scheme summarizing events of mango fruit response to storage at sub-optimal temperature
